Organism: Escherichia coli (strain ATCC 8739 / DSM 1576 / NBRC 3972 / NCIMB 8545 / WDCM 00012 / Crooks)

Member: Phosphoglycerol transferase I, gene mdoB (EcolC_3696), UniProt B1IS59, EC 2.7.8.20
  a phosphatidylglycerol + a membrane-derived-oligosaccharide D-glucose = a 1,2-diacyl-sn-glycerol + a membrane-derived-oligosaccharide 6-(glycerophospho)-D-glucose.
  Location: Cell inner membrane; Multi-pass membrane protein
  Evidence for the pathway: by sequence model
Member: Glucans biosynthesis protein C, gene mdoC (EcolC_2552), UniProt B1IV54, EC 2.1.-.-
  Location: Cell membrane; Multi-pass membrane protein
  Function: Necessary for the succinyl substitution of periplasmic glucans. Could catalyze the transfer of succinyl residues from the cytoplasmic side of the membrane to the nascent glucan backbones on the periplasmic side of the membrane.
  Evidence for the pathway: by sequence model
Member: Glucans biosynthesis protein G, gene mdoG (EcolC_2551), UniProt B1IV53
  Location: Periplasm
  Function: Involved in the biosynthesis of osmoregulated periplasmic glucans (OPGs).
  Evidence for the pathway: by sequence model

Pathway: osmoregulated periplasmic glucan (OPG) biosynthesis (glycan metabolism) in Escherichia coli (strain ATCC 8739 / DSM 1576 / NBRC 3972 / NCIMB 8545 / WDCM 00012 / Crooks).
